1,3-dichloro-2-propanol
Rattus norvegicus, Comparative Toxicogenomics Database, MeSH C033489

1,3-dichloro-2-propanol results in increased expression of mRNA:
- Ccna2, Ccnb1, Ccne1, Gstp1 (PMID 34269859)
- Gclc, Gclm, Hmox1, Nqo1 (PMID 26143167)

1,3-dichloro-2-propanol results in increased expression of protein:
- Mlkl, Ripk3, Sqstm1 (PMID 36000575)
- Casp3, Nfe2l2 (PMID 26143167)
- Gstp1, Mki67 (PMID 34269859)

1,3-dichloro-2-propanol results in decreased expression of protein:
- Map1lc3a, Map1lc3b, Nfe2l2, Prkn, Pink1 (PMID 36000575)
- Star (PMID 24518350)

1,3-dichloro-2-propanol results in increased phosphorylation of protein:
- Mapk1, Mapk3, Mapk8, Mapk9 (PMID 26143167)

1,3-dichloro-2-propanol results in decreased activity of protein:
- Cat, Gsr (PMID 26143167)

1,3-dichloro-2-propanol results in decreased expression of mRNA:
- Cyp11a1, Star (PMID 24518350)

1,3-dichloro-2-propanol results in increased cleavage of protein:
- Casp3 (PMID 34269859)

1,3-dichloro-2-propanol results in increased secretion of protein:
- Ldha (PMID 36000575)

Interactions in context:
- Acetylcysteine inhibits the reaction [1,3-dichloro-2-propanol results in increased secretion of LDHA protein] (PMID 36000575)
- GSK872 inhibits the reaction [1,3-dichloro-2-propanol results in increased secretion of LDHA protein] (PMID 36000575)
- RIPK3 protein promotes the reaction [1,3-dichloro-2-propanol results in increased secretion of LDHA protein] (PMID 36000575)
- Acetylcysteine inhibits the reaction [1,3-dichloro-2-propanol results in increased expression of MLKL protein] (PMID 36000575)
- GSK872 inhibits the reaction [1,3-dichloro-2-propanol results in increased expression of MLKL protein] (PMID 36000575)
- RIPK3 protein promotes the reaction [1,3-dichloro-2-propanol results in increased expression of MLKL protein] (PMID 36000575)
- Dimethyl Fumarate inhibits the reaction [1,3-dichloro-2-propanol results in decreased expression of NFE2L2 protein] (PMID 36000575)
- Acetylcysteine inhibits the reaction [1,3-dichloro-2-propanol results in increased expression of RIPK3 protein] (PMID 36000575)
- Dimethyl Fumarate inhibits the reaction [1,3-dichloro-2-propanol results in increased expression of RIPK3 protein] (PMID 36000575)
- GSK872 inhibits the reaction [1,3-dichloro-2-propanol results in increased expression of RIPK3 protein] (PMID 36000575)

Effects on cell and tissue processes:
- 1,3-dichloro-2-propanol results in increased apoptotic process, in Leydig Cells, Cell Line (PMID 24518350)
- 1,3-dichloro-2-propanol results in decreased cAMP biosynthetic process, in Leydig Cells, Cell Line (PMID 24518350)
- 1,3-dichloro-2-propanol results in decreased cell population proliferation, in Leydig Cells, Cell Line (PMID 24518350)
- 1,3-dichloro-2-propanol results in increased cellular response to DNA damage stimulus, in Leydig Cells, Cell Line (PMID 24518350)
- 1,3-dichloro-2-propanol results in increased DNA modification, in Liver (PMID 34269859)
- 1,3-dichloro-2-propanol results in increased DNA modification, in Kidney (PMID 34269859)
- 1,3-dichloro-2-propanol results in decreased glutathione derivative biosynthetic process, in Liver (PMID 26143167)
- 1,3-dichloro-2-propanol affects glutathione metabolic process, in Liver (PMID 26143167)
- [1,3-dichloro-2-propanol affects glutathione metabolic process] which results in decreased abundance of Glutathione, in Liver (PMID 26143167)
- 1,3-dichloro-2-propanol results in increased lipid oxidation, in Liver (PMID 26143167)
- [1,3-dichloro-2-propanol results in increased lipid oxidation] which results in increased abundance of Malondialdehyde, in Liver (PMID 26143167)
- 1,3-dichloro-2-propanol results in increased necrotic cell death, in Hepatocytes (PMID 34269859)
- 1,3-dichloro-2-propanol results in increased necrotic cell death, in Nasal Cavity, Epithelial Cells (PMID 34269859)
- 1,3-dichloro-2-propanol results in increased necrotic cell death, in Kidney Tubules, Proximal (PMID 34269859)
- 1,3-dichloro-2-propanol results in increased positive regulation of apoptotic process, in Liver (PMID 26143167)
- 1,3-dichloro-2-propanol results in increased positive regulation of cellular extravasation, in Liver (PMID 26143167)
- 1,3-dichloro-2-propanol results in increased positive regulation of ERK1 and ERK2 cascade, in Liver (PMID 26143167)
- 1,3-dichloro-2-propanol results in increased positive regulation of JNK cascade, in Liver (PMID 26143167)
- 1,3-dichloro-2-propanol results in increased positive regulation of mitophagy, in Kidney, Cell Line (PMID 36000575)
- [1,3-dichloro-2-propanol results in increased positive regulation of mitophagy] which results in increased positive regulation of reactive oxygen species biosynthetic process, in Kidney, Cell Line (PMID 36000575)
- 1,3-dichloro-2-propanol results in increased positive regulation of necroptotic process, in Kidney, Cell Line (PMID 36000575)
- 1,3-dichloro-2-propanol results in increased positive regulation of p38MAPK cascade, in Liver (PMID 26143167)
- 1,3-dichloro-2-propanol results in increased positive regulation of reactive oxygen species biosynthetic process, in Kidney, Cell Line (PMID 36000575)
- Dimethyl Fumarate inhibits the reaction [1,3-dichloro-2-propanol results in increased positive regulation of reactive oxygen species biosynthetic process], in Kidney, Cell Line (PMID 36000575)
- Sirolimus inhibits the reaction [1,3-dichloro-2-propanol results in increased positive regulation of reactive oxygen species biosynthetic process], in Kidney, Cell Line (PMID 36000575)
- 1,3-dichloro-2-propanol results in increased reactive oxygen species metabolic process, in Leydig Cells, Cell Line (PMID 24518350)
- 1,3-dichloro-2-propanol affects regulation of mitochondrial membrane potential, in Leydig Cells, Cell Line (PMID 24518350)
- 1,3-dichloro-2-propanol results in increased vacuole organization, in Kidney Tubules, Proximal (PMID 34269859)
- 1,3-dichloro-2-propanol results in increased vacuole organization, in Nasal Cavity, Epithelial Cells (PMID 34269859)
